tbx3a (ZFIN:ZDB-GENE-070209-80)
Organism: Danio rerio
Type: Gene Ontology causal activity model

Annotated activities:
- tbx3a acts causally upstream of or within embryonic heart tube development [mutant phenotype: PMID 17460765]